Organism: Homo sapiens
Source: UbiBrowser, known E3 ligase substrates

Substrates (1):
- PPARA (peroxisome proliferator activated receptor alpha): PMID 32621919

E3 family: Other
E3 ubiquitin ligase: TRIB3 (tribbles pseudokinase 3)
